Taurine Biosynthesis

ModelSEED biochemistry holds 8 reactions in this class.

Broader classes: Sulfur-Containing Secondary Compound Biosynthesis; Secondary Metabolite Biosynthesis

Pathways whose reactions all fall in this class (2):
- taurine biosynthesis I (5 reactions)
- taurine biosynthesis II (4 reactions)